Pathway: L-serine biosynthesis
Organism: Shewanella baltica (strain OS223)

Class: Amino-acid biosynthesis

Sub-pathway: L-serine from 3-phospho-D-glycerate
Step 2 of 3: Phosphoserine aminotransferase, gene serC (Sbal223_2059), UniProt B8EA90, EC 2.6.1.52
  O-phospho-L-serine + 2-oxoglutarate = 3-phosphooxypyruvate + L-glutamate [RHEA:14329]
  4-(phosphooxy)-L-threonine + 2-oxoglutarate = (R)-3-hydroxy-2-oxo-4-phosphooxybutanoate + L-glutamate [RHEA:16573]
  Cofactors: pyridoxal 5'-phosphate
  Location: Cytoplasm
  Function: Catalyzes the reversible conversion of 3-phosphohydroxypyruvate to phosphoserine and of 3-hydroxy-2-oxo-4-phosphonooxybutanoate to phosphohydroxythreonine.
  Evidence for the pathway: by sequence model
